PAK1 (Homo sapiens): relations recorded in PhosphoSitePlus

PAK1 changes the state of CTNNB1 [PMID 15662029, 16199882, 16476742, 17060906, 17287208, 17494752 and 92 more]; FLNA [PMID 10775444, 12198493, 15024089, 15228085, 16442073, 18088087 and 55 more]; MYLK [PMID 156362, 10092231, 10748018, 14627618, 15310280, 18088087 and 2 more]; RAF1 [PMID 9234708, 9823899, 9933647, 10712905, 10801448, 10998357 and 75 more].
PAK1 controls phosphorylation of ARHGDIA [PMID 15225553, 18768928, 20028975, 23312004, 23749302, 23911959 and 9 more]; ARHGEF2 [PMID 14970201, 15827085, 17488622, 18669648, 19351860, 19362540 and 29 more]; ARL4A [PMID 35857868]; ARL4D [PMID 35857868]; ARPC1B [PMID 14749719, 20603326, 26160174]; ATG5 [PMID 32186433, 36528756]; AURKA [PMID 11039908, 15173575, 16082213, 16083426, 16222244, 16246726 and 53 more]; BAD [PMID 10558990, 10611223, 10926925, 10976111, 11020382, 11085518 and 137 more]; BRAF [PMID 15710605, 16803888, 17192257, 18452278, 18669648, 19050761 and 27 more]; CRK [PMID 19651622, 20068231, 20071362, 20736484, 22424773, 22496350 and 8 more]; CTBP1 [PMID 12872159, 18184656, 18354494, 23291169, 27251275]; CTNNB1 [PMID 16199882, 16476742, 17287208, 17494752, 18220336, 18578522 and 89 more]; CTTN [PMID 9683637, 10537323, 12453877, 15302935, 15570572, 16674116 and 99 more]; DYNLL1 [PMID 15193260, 18084006, 18650427, 19289209, 19863079, 21062069 and 2 more]; ELF3 [PMID 17491012]; ESR1 [PMID 12374744, 15193262, 15604293, 16452229, 16741565, 17068199 and 10 more]; FLNA [PMID 10775444, 12198493, 15024089, 15228085, 16442073, 18088087 and 55 more]; FXR1 [PMID 19651622, 20068231, 20071362, 20363803, 20417602, 21406692 and 13 more]; GDI2 [PMID 24275569, 33914026]; GIT1 [PMID 16246726, 16797488, 22251793, 24719451, 27251275]; GNAZ [PMID 8429024, 9166747, 10531372]; H3C1 [PMID 6281254, 10856237, 10911985, 10949293, 11314006, 11784863 and 165 more]; H3C10 [PMID 6281254, 10856237, 10911985, 10949293, 11314006, 11784863 and 165 more]; H3C11 [PMID 6281254, 10856237, 10911985, 10949293, 11314006, 11784863 and 165 more]; H3C12 [PMID 6281254, 10856237, 10911985, 10949293, 11314006, 11784863 and 165 more].
PAK1 controls phosphorylation of H3C2 [PMID 6281254, 10856237, 10911985, 10949293, 11314006, 11784863 and 165 more]; H3C3 [PMID 6281254, 10856237, 10911985, 10949293, 11314006, 11784863 and 165 more]; H3C4 [PMID 6281254, 10856237, 10911985, 10949293, 11314006, 11784863 and 165 more]; H3C6 [PMID 6281254, 10856237, 10911985, 10949293, 11314006, 11784863 and 165 more]; H3C7 [PMID 6281254, 10856237, 10911985, 10949293, 11314006, 11784863 and 165 more]; H3C8 [PMID 6281254, 10856237, 10911985, 10949293, 11314006, 11784863 and 165 more]; HACE1 [PMID 21659604, 21983960, 22424773, 22496350, 23312004, 23749302 and 3 more]; ILK [PMID 17420447, 22521536, 25738875, 26921343, 27391337, 27642646 and 3 more]; ITGB3BP [PMID 18521086, 25409762]; KIF2C [PMID 14960279, 19632184, 22617229, 23055517, 23312004, 24719451 and 1 more]; LIMK1 [PMID 10559936, 10652353, 11276226, 11784854, 15660133, 16219803 and 18 more]; MAP2K1 [PMID 9351825, 9416003, 11948406, 12876277, 14993270, 16129686 and 15 more]; MAP3K1 [PMID 12228228, 27251275]; MICAL1 [PMID 20736484, 21712546, 23882029, 36198272]; MORC2 [PMID 18452278, 18669648, 19651622, 19690332, 20071362, 20363803 and 18 more]; MYL9 [PMID 3036866, 3839510, 6304072, 8662509, 9354661, 10092231 and 78 more]; MYLK [PMID 10092231, 10748018, 15310280, 18088087, 24275569, 27251275]; NF2 [PMID 11703924, 11719502, 11782491, 14724586, 14981079, 15378014 and 49 more]; NLRP3 [PMID 28943315, 32778128, 33432150, 34615873]; PA2G4 [PMID 18283314, 23361053]; PCBP1 [PMID 17389360]; PGAM1 [PMID 12189148, 18669648, 19651622, 19690332, 20058876, 20068231 and 19 more]; PGM1 [PMID 15378030]; PLK1 [PMID 18427546]; PREX2 [PMID 26438819].
PAK1 controls phosphorylation of PXN [PMID 16717130, 18664639, 18676874, 18986306, 19362540, 19651622 and 22 more]; RAF1 [PMID 9234708, 9823899, 9933647, 10712905, 10801448, 10998357 and 75 more]; RUNX3 [PMID 21712546, 22580604, 24719451, 26898755, 34253860]; SNAI1 [PMID 15833848, 25125660, 28423359]; SNAI2 [PMID 28288135]; SPEN [PMID 15824732, 27251275]; STMN1 [PMID 1737801, 7775478, 7925472, 8125092, 8144611, 8245003 and 112 more]; TBCB [PMID 15831477, 18048340]; VIM [PMID 7983050, 15766329, 16140754, 16565220, 16629900, 16674116 and 77 more].
PAK1 has its phosphorylation controlled by BMX [PMID 17726028, 20736484, 21566085, 21719533, 23340249, 25125660 and 4 more]; CDK19 [PMID 18452278, 19276368, 19520772, 19651622, 20071362, 20686112 and 18 more]; CSNK2A1 [PMID 19664995, 19690332, 21406692, 21552520, 21712546, 21983960 and 11 more]; JAK2 [PMID 17726028, 20736484, 21566085, 21719533, 23340249, 25125660 and 4 more]; MAP3K11 [PMID 15561713, 16574378, 19574218, 19664994, 19690332, 19764811 and 16 more]; PDPK1 [PMID 10551809, 10995762, 11134074, 15333633, 15713627, 15893667 and 22 more]; PRKG1 [PMID 16490784]; SRC [PMID 15333633, 19664994, 19690332, 20068231, 20363803, 20417602 and 26 more]; STK11 [PMID 20400510].
PAK1 has its state changed by SRC [PMID 10330411, 12006652, 12676796, 15333633, 15800193, 19664994 and 31 more].